Regulon: COL9 regulon
Species: Arabidopsis thaliana
Database: AGRIS AtRegNet
Regulator gene: AT3G07650, CONSTANS-like 9

Targets (1):
- PHB (AT2G34710), Homeobox-leucine zipper family protein / lipid-binding START domain-containing protein: direct, Taylor-Teeples et al. 2014, PMID 25533953
